Regulon: PhnR regulon
Organism: Pseudomonas mendocina ymp
Source: RegPrecise 3
Regulator type: Transcription factor
Regulation mode: repressor
Size: 8 genes in 3 operons
Method: comparative genomics reconstruction; positions are relative to the first gene's start codon
Biological process: Phosphonate utilization; 2-aminoethylphosphonate utilization
Regulator family: GntR/Others
Regulator locus tag: Pmen_1333
Regulog: PhnR - Pseudomonadaceae

Regulated operons:
Operon phnR
  Sites: TGGTCTAGATCA at -289 (score 4.7); TGGACTAGTCCA at -27 (score 5.3)
  phnR (Pmen_1333): 2-aminoethylphosphonate uptake and metabolism regulator, GntR family
Operon phnS-PF01663-phnU-phnV-phnT-COG0560
  Sites: TGGACTAGTCCA at -300 (score 5.3); TGATCTAGACCA at -38 (score 5.4)
  phnS (Pmen_1332): 2-aminoethylphosphonate ABC transporter, periplasmic binding component (TC 3.A.1.9.1)
  PF01663 (Pmen_1331): type I phosphodiesterase
  phnU (Pmen_1330): 2-aminoethylphosphonate ABC transporter, permease protein I (TC 3.A.1.9.1)
  phnV (Pmen_1329): 2-aminoethylphosphonate ABC transporter, permease protein II (TC 3.A.1.9.1)
  phnT (Pmen_1328): 2-aminoethylphosphonate ABC transporter, ATP-binding protein (TC 3.A.1.9.1)
  COG0560 (Pmen_1327): Phosphoserine phosphatase (EC 3.1.3.3)
Operon phnX
  Site: TGGACTAGGCCA at -29 (score 4.8)
  phnX (Pmen_1925): Phosphonoacetaldehyde hydrolase (EC 3.11.1.1)
